Fbxl22 (MGI:MGI:1921415)
GO-CAM causal activity model. Organism: Mus musculus.

Annotated activities:
- Fbxl22 acts causally upstream of or within proteasome-mediated ubiquitin-dependent protein catabolic process [GO_REF:0000008]
- Fbxl22 has ubiquitin protein ligase activity [GO_REF:0000008]
Other statements:
- Fbxl22 (located in Z disc) [GO_REF:0000008]
- Fbxl22 (part of SCF ubiquitin ligase complex) [GO_REF:0000008]